Pkig (MGI:MGI:1343086)
Organism: Mus musculus
Type: Gene Ontology causal activity model

Annotated activities:
- Pkig has cAMP-dependent protein kinase inhibitor activity; occurs in heart [PMID 9218452]
- Pkig acts causally upstream of or within negative regulation of protein import into nucleus [PMID 9218452]
- Pkig acts causally upstream of or within negative regulation of protein kinase activity [PMID 9218452]
- Pkig acts causally upstream of or within negative regulation of transcription by RNA polymerase II (occurs in fibroblast) [PMID 9218452]